Tamsulosin
Rattus norvegicus, Comparative Toxicogenomics Database, MeSH D000077409

Tamsulosin binds to protein:
- Adra1a (PMID 7536677)
- Adra1d (PMID 9294627)
